Pathway figure: PTHrP signaling pathways during endochondral ossification
Paper: Inhibitory function of parathyroid hormone-related protein on chondrocyte hypertrophy: the implication for articular cartilage repair. Wei Zhang, et al. Arthritis Res Ther. 2012;14(4):221-221. PMC3580589, Figure 3
Automatic matches of the figure's words to Homo sapiens gene names (unchecked): IHH, BAP1, RUNX3, RUNX2

Caption: PTHrP signaling pathways during endochondral ossification. (A) Indian hedgehog (Ihh)-parathyroid hormone-related protein (PTHrP) signaling pathway during endochondral ossification. Ihh (secreted by prehypertrophic chondrocytes) stimulates PTHrP production (synthesized by proliferating chondrocytes) (a), which in turn accelerates the proliferation of periarticular chondrocytes (b) and prevents chondrocyte hypertrophy (c). In addition, Ihh could stimulate periarticular chondrocyte differentiation independent of PTHrP (d). The detailed mechanisms indicated by the red dashed box is illustrated in (B). (B) Overview of the pathways whereby PTHrP inhibits chondrocyte hypertrophy during endochondral ossification. CDK, cyclin-dependent kinase; HDAC4, histone deacetylase 4; IGF, insulin-like growth factor; MAPK, mitogen-activated protein kinase; PK, protein kinase; PP2A, protein phosphatase 2A; PTH1R, parathyroid hormone 1 receptor;.
